Curated chemical-gene interactions, Comparative Toxicogenomics Database
Organism: Homo sapiens

Effects on cell and tissue processes:
- the compound results in decreased L-cystine transport, in Induced Pluripotent Stem Cells, Cells, Cultured (PMID 28746836)
- [the compound results in decreased L-cystine transport] which results in decreased import of Cystine, in Induced Pluripotent Stem Cells, Cells, Cultured (PMID 28746836)
- [[the compound results in decreased L-cystine transport] which results in decreased import of Cystine] which results in increased abundance of Cystine, in Induced Pluripotent Stem Cells, Extracellular Fluid (PMID 28746836)

Compound: Etretinate (MeSH D005050)
